Increased cortisol
Key event 2371, AOP-Wiki

Level of organisation: Cellular
Cell type: eukaryotic cell
Organ: central nervous system
Component: process peptide biosynthetic process (GO:0043043), action increased
Component: process receptor binding (GO:0005102), action occurrence
Upstream events: Agonism binding, α1-Adrenoreceptor
Downstream events: Reduced levels of BDNF
Taxa (evidence): mammals (high), zebrafish (moderate)
Life stages: All life stages (high)
Sex: Unspecific (high)

Part of:
- Binding of Alpha 1-Adrenergics to Agonists Leading to Depression (AOP 604, as key event)

How it works:
- Cortisol is widely known as the stress hormone, but it also performs several other functions in the body. It is the primary glucocorticoid released by the zona fasciculata of the adrenal cortex. Its production is initiated by activation of the hypothalamic–pituitary–adrenal (HPA) axis, which regulates both the synthesis and secretion of the hormone. (Thau Et Al; 2023)
- ACTH is responsible for stimulating cortisol production by regulating the various steps of the steroidogenic pathway. This includes: 1) increasing the number of low-density lipoprotein (LDL) receptors; 2) cleavage of the cholesterol side chain to convert it into pregnenolone, which represents the first step and the rate-limiting stage of cortisol production. ( Angelousi Et Al; 2000)
- Glucocorticoid receptors are present in various tissues throughout the body and can influence multiple organ systems, including the nervous, immune, reproductive, gastrointestinal, musculoskeletal, integumentary, and cardiovascular systems. (Kadmiel Et Al; 2013)
- Their synthesis and release are dynamically regulated by the hypothalamic–pituitary–adrenal (HPA) axis, following both circadian and ultradian rhythms. (Biddie Et Al; 2012)
- Glucocorticoid availability is regulated by corticosteroid-binding globulin and 11β-hydroxysteroid dehydrogenase (11β-HSD) enzymes, which are locally expressed in tissues. (Clark Et Al; 2012)
- If excessive stimulation of cortisol production occurs, the physiological and homeostatic levels of serum cortisol will be disrupted, leading to impaired health and the development of diseases such as diabetes and depression. (Norris Et Al; 2020)

How it is measured or detected:
- Cortisol can be measured in serum and plasma. (World Health Organization; 2017)
- The earliest techniques for measuring cortisol involved fluorimetric analysis experiments. (Campuzano Et Al; 1973)
- Cortisol levels can be assessed in various biological fluids, including serum, urine, and saliva. Serum cortisol assays measure total cortisol but can be influenced by changes in serum protein concentrations. Automated immunoassays are widely used, although they have limitations in specificity and show significant inter-assay variability. Liquid chromatography-tandem mass spectrometry (LC-MS/MS) provides greater specificity and sensitivity and is recommended for salivary and urinary cortisol measurements. Twenty-four-hour urinary free cortisol is a reliable indicator of serum free cortisol and is useful for monitoring Cushing's syndrome. Salivary cortisol reflects changes in serum free cortisol and offers a non-invasive alternative, although reference ranges have not yet been standardized. (El-Farhan Et Al; 2017)
- The gold standard for detecting free serum cortisol is mass spectrometry, a technique employed for molecular characterization and also used to quantify free cortisol levels. (Masjkur Et Al; 2019)
-
Immunoassays for cortisol quantification can employ monoclonal antibodies, aptamers, or molecularly imprinted polymers as bioreceptors. (Yulianti Et Al; 2022)

Taxonomic applicability:
- This Key Event is applicable to mammals, birds, and rodents. In mammals, the main glucocorticoids involved in the stress response are cortisol and cortisone, whereas in birds and rodents, the primary glucocorticoid is corticosterone (Botía et al., 2020).
- Other studies have also investigated the elevation of cortisol in different animal species. For instance, in a study conducted on rainbow trout (Oncorhynchus mykiss) reared in captivity, cortisol levels were measured after the fish were suspended in air as a stressor. The results showed that this stressor led to an increase in cortisol concentrations both in plasma and in the surrounding water, confirming that the stress response is conserved across species. (Wiseman et al., 2011).
- Cortisol and corticosterone levels have also been assessed in sheep hair following bacterial inoculation in the right foot, used as a model of chronic stress. Overall, cortisone concentrations in hair were higher than cortisol levels. Furthermore, cortisone levels increased significantly two weeks after inoculation, whereas cortisol levels decreased relative to baseline values. According to the authors, these findings may be attributed to an enhanced local activity of the enzyme 11β-hydroxysteroid dehydrogenase type 2 (11β-HSD2) as a consequence of chronic stress. (Stubsjøen et al., 2015).

References:
- Thau, L. (2023). Physiology, Cortisol. StatPearls. Disponível em: https://www.ncbi.nlm.nih.gov/books/NBK538239/
- Sheng, J.A. (2021). The Hypothalamic–Pituitary–Adrenal Axis. PubMed Central. Disponível em: https://pmc.ncbi.nlm.nih.gov/articles/PMC7838595/
- Herman, J.P. (2016). Regulation of the Hypothalamic-Pituitary-Adrenocortical Stress Response. PubMed Central. Disponível em: https://pmc.ncbi.nlm.nih.gov/articles/PMC4867107/
- Kater, C.E. (2022). Classic and Current Concepts in Adrenal Steroidogenesis. PubMed Central. Disponível em: https://pmc.ncbi.nlm.nih.gov/articles/PMC9991025/
- Arlt, W. (2005). Adrenal Corticosteroid Biosynthesis, Metabolism, and Action. PubMed. Disponível em: https://pubmed.ncbi.nlm.nih.gov/15850843/
- Cortisol - an overview. ScienceDirect Topics. Disponível em: https://www.sciencedirect.com/topics/neuroscience/cortisol
- Schiffer, L. (2019). Human Steroid Biosynthesis, Metabolism and Excretion. PubMed Central. Disponível em: https://pmc.ncbi.nlm.nih.gov/articles/PMC6857441/
- World Health Organization (WHO). 2002. Use of anticoagulants in laboratory diagnostic investigations (WHO/DIL/LAB/99.1 Rev.2). Available at: http://apps.who.int/iris/bitstream/10665/65957/1/WHO_DIL_LAB_99.1_REV.2.pdf.
-
El-Farhan, N., Rees, D. A. & Evans, C. 2017. Measuring cortisol in serum, urine and saliva – are our assays good enough? Annals of Clinical Biochemistry, 54(3), 308–322. DOI: 10.1177/0004563216687335.
-
Harrison, J. M., & McEwen, B. S. 1973. Measurement of cortisol in biological fluids. Journal of Clinical Endocrinology & Metabolism, 36(6), 1189–1195. DOI: 10.1210/jcem-36-6-1189.
-
Norris, D. O., & Carr, J. A. 2019. Vertebrate Endocrinology. 5ª ed. Academic Press. ISBN: 978-0128149221.
-
Masjkur, J., Gruber, M., Peitzsch, M., Kaden, D., Di Dalmazi, G., Bidlingmaier, M., Zopp, S., Langton, K., Fazel, J., Beuschlein, F., Bornstein, S. R., Reincke, M., & Eisenhofer, G. 2019. Plasma steroid profiles in subclinical compared with overt adrenal Cushing syndrome. Journal of Clinical Endocrinology & Metabolism, 104(10), 4331–4340. DOI: 10.1210/jc.2018-02349. PMID: 30977834.
-
Yulianti, E. S., Rahman, S. F., & Whulanza, Y. 2022. Molecularly imprinted polymer-based sensor for electrochemical detection of cortisol. Biosensors, 12(12), 1090. DOI: 10.3390/bios12121090.
-
Botía, M., Escribano, D., Martínez-Subiela, S., Tvarijonaviciute, A., Tecles, F., López-Arjona, M., & Cerón, J. J. (2020). Different types of glucocorticoids to assess stress and welfare in animals and humans: General concepts and examples of use in combination. General and Comparative Endocrinology, 295, 113545.
https://doi.org/10.1016/j.ygcen.2020.113545
-
Wiseman, S., Thomas, J. K., McPhee, L., Hursky, O., Raine, J. C., Pietrock, M., Giesy, J. P., Hecker, M., & Janz, D. M. (2011). Attenuation of the cortisol response to stress in female rainbow trout chronically exposed to dietary selenomethionine. Aquatic Toxicology, 105(3–4), 643–651.
https://doi.org/10.1016/j.aquatox.2011.09.002
-
Stubsjøen, S. M., Bohlin, J., Dahl, E., Knappe-Poindecker, M., Fjeldaas, T., Lepschy, M., Palme, R., Langbein, J., & Ropstad, E. (2015). Assessment of chronic stress in sheep (Part I): The use of cortisol and cortisone in hair as non-invasive biological markers. Small Ruminant Research, 132, 25–31.
https://doi.org/10.1016/j.smallrumres.2015.09.015